4-fluoro-L-tryptophan (cpd26535) in ModelSEED biochemistry

formula C11H11FN2O2, charge 0, mass 222.0; SMILES [NH3+][C@@H](Cc1c[nH]c2cccc(F)c12)C(=O)[O-]; InChIKey DEBQMEYEKKWIKC-QMMMGPOBSA-N

MetaCyc CPD0-922

Formed in:
- H2O [inside] + ATP [inside] + 4-fluoro-L-tryptophan [outside] => ADP [inside] + Phosphate [inside] + H+ [inside] + 4-fluoro-L-tryptophan [inside] (rxn18582, EC 3.6.3.22)